OptFlux repository model iJK849: pyrimidine
Organism: an organism that the file does not name
60 reactions.

reaction | equation | compartment | EC | gene rule | PMID
ATPADP_P | ATP C10H12N5O13P3 + H2O -> Phosphate + ADP C10H12N5O10P2 | compartment p | - | - | -
DADP_P | DATP C10H12N5O12P3 + H2O -> Phosphate + DADP C10H12N5O9P2 | compartment p | - | - | -
CTPCDP_P | CTP C9H12N3O14P3 + H2O -> Phosphate + CDP C9H12N3O11P2 | compartment p | - | - | -
DCDP_P | DCTP C9H12N3O13P3 + H2O -> Phosphate + DCDP C9H12N3O10P2 | compartment p | - | - | -
UDP_P | UTP C9H11N2O15P3 + H2O -> Phosphate + UDP C9H11N2O12P2 | compartment p | - | - | -
DUDP_P | DUTP C9H11N2O14P3 + H2O -> Phosphate + DUDP C9H11N2O11P2 | compartment p | - | - | -
GDP_P | GTP C10H12N5O14P3 + H2O -> Phosphate + GDP C10H12N5O11P2 | compartment p | - | - | -
DGDP_P | DGTP C10H12N5O13P3 + H2O -> Phosphate + DGDP C10H12N5O10P2 | compartment p | - | - | -
DTMPS_M: thymidylate synthase | DUMP C9H11N2O8P + mthf <-> DTMP C10H13N2O8P + dhdf | mitochondrion | - | - | -
CPSII_GLN: Carbamoyl-phosphate synthase II | 2 ATP C10H12N5O13P3 + gln + hco3 + H2O -> glu + 2 ADP C10H12N5O10P2 + Phosphate + carbmylp + 4 H+ | cytosol | - | - | -
CAD: aspartate transcarbamoylase | carbmylp + asp -> Phosphate + carbasp | cytosol | - | - | -
DHH: dihydroorotate hydrolase | carbasp <-> dhydrrt + H2O | cytosol | - | - | -
DHODH | dhydrrt + quin -> orot + hquin | cytosol | - | - | -
OPRTase: orotate phosphoribosyltransferase | orot + prpp <-> Orotidine 5'-phosphate + Diphosphate | cytosol | - | - | -
ODCase: orotidine-5'-phosphate decarboxylase | Orotidine 5'-phosphate -> UMP C9H11N2O9P + CO2 | cytosol | - | - | -
ATPUMP: ATP:UMP phosphotransferase | ATP C10H12N5O13P3 + UMP C9H11N2O9P <-> ADP C10H12N5O10P2 + UDP C9H11N2O12P2 | cytosol | - | - | -
RPRUDP | thrdx + UDP C9H11N2O12P2 <-> DUDP C9H11N2O11P2 + H2O + thrdxdis | cytosol | - | - | -
NDK2331 | ATP C10H12N5O13P3 + DUDP C9H11N2O11P2 -> ADP C10H12N5O10P2 + DUTP C9H11N2O14P3 | cytosol | - | - | -
DUDP | DUTP C9H11N2O14P3 + H2O -> Phosphate + DUDP C9H11N2O11P2 | cytosol | - | - | -
DUTPA | DUTP C9H11N2O14P3 + H2O -> DUMP C9H11N2O8P + Diphosphate | cytosol | - | - | -
DTMPS: thymidylate synthase | DUMP C9H11N2O8P + mthf <-> DTMP C10H13N2O8P + dhdf | cytosol | - | - | -
DTDP | ATP C10H12N5O13P3 + DTMP C10H13N2O8P -> ADP C10H12N5O10P2 + DTDP C10H13N2O11P2 | cytosol | - | - | -
NDK2093 | ATP C10H12N5O13P3 + DTDP C10H13N2O11P2 -> ADP C10H12N5O10P2 + DTTP C10H13N2O14P3 | cytosol | - | - | -
GMPP_5 | DTTP C10H13N2O14P3 + H2O -> DTDP C10H13N2O11P2 + Phosphate + H+ | cytosol | - | - | -
GMPP_4 | DTDP C10H13N2O11P2 + H2O -> DTMP C10H13N2O8P + Phosphate + H+ | cytosol | - | - | -
TMPK: dTMP kinase | ATP C10H12N5O13P3 + DTMP C10H13N2O8P -> ADP C10H12N5O10P2 + DTDP C10H13N2O11P2 | cytosol | - | - | -
DCMPD | DCMP C9H12N3O7P + H2O <-> DUMP C9H11N2O8P + Ammonia | cytosol | - | - | -
ATPDUMP: dTMP kinase | ATP C10H12N5O13P3 + DUMP C9H11N2O8P -> ADP C10H12N5O10P2 + DUDP C9H11N2O11P2 | cytosol | - | - | -
RPRCDP | thrdx + CDP C9H12N3O11P2 <-> DCDP C9H12N3O10P2 + thrdxdis + H2O | cytosol | - | - | -
NDK2326 | ATP C10H12N5O13P3 + DCDP C9H12N3O10P2 -> ADP C10H12N5O10P2 + DCTP C9H12N3O13P3 | cytosol | - | - | -
DCDP | DCTP C9H12N3O13P3 + H2O -> Phosphate + DCDP C9H12N3O10P2 | cytosol | - | - | -
ATPDCMP | ATP C10H12N5O13P3 + DCMP C9H12N3O7P <-> ADP C10H12N5O10P2 + DCDP C9H12N3O10P2 | cytosol | - | - | -
ATPUDPPT: ATP:UDP phosphotransferase | ATP C10H12N5O13P3 + UDP C9H11N2O12P2 -> ADP C10H12N5O10P2 + UTP C9H11N2O15P3 | cytosol | - | - | -
UTPGL: UTP:L-glutamine amido-ligase (ADP-forming) | ATP C10H12N5O13P3 + UTP C9H11N2O15P3 + gln + H2O -> ADP C10H12N5O10P2 + Phosphate + CTP C9H12N3O14P3 + glu | cytosol | - | - | -
NDK570 | ADP C10H12N5O10P2 + CTP C9H12N3O14P3 -> ATP C10H12N5O13P3 + CDP C9H12N3O11P2 | cytosol | - | - | -
ATPCMP | ATP C10H12N5O13P3 + CMP C9H12N3O8P <-> ADP C10H12N5O10P2 + CDP C9H12N3O11P2 | cytosol | - | - | -
GMPP_2 | CDP C9H12N3O11P2 + H2O -> CMP C9H12N3O8P + Phosphate + H+ | cytosol | - | - | -
GMPP_3 | CTP C9H12N3O14P3 + H2O -> CDP C9H12N3O11P2 + Phosphate + H+ | cytosol | - | - | -
CTPCDP | CTP C9H12N3O14P3 + H2O -> Phosphate + CDP C9H12N3O11P2 | cytosol | - | - | -
UMPP_1 | UTP C9H11N2O15P3 + H2O -> UDP C9H11N2O12P2 + Phosphate + H+ | cytosol | - | - | -
UDPH | UDP C9H11N2O12P2 + H2O -> UMP C9H11N2O9P + Phosphate | cytosol | - | - | -
UMPP | UDP C9H11N2O12P2 + H2O -> UMP C9H11N2O9P + Phosphate + H+ | cytosol | - | - | -
UDP | UTP C9H11N2O15P3 + H2O -> Phosphate + UDP C9H11N2O12P2 | cytosol | - | - | -
UMP_1 | UTP C9H11N2O15P3 + H2O -> UMP C9H11N2O9P + Diphosphate | cytosol | - | - | -
DHODase: dihydroorotate dehydrogenase (fumarate) | dhydrrt + fum <-> suc + orot | compartment p | - | - | -
DHODH_M: dihydroorotate dehydrogenase (quinone) | dhydrrt + quin <-> orot + hquin | mitochondrion | - | - | -
GDPH | GDP C10H12N5O11P2 + H2O -> GMP C10H12N5O8P + Phosphate | cytosol | - | - | -
ATPAMP | ATP C10H12N5O13P3 + H2O -> Phosphate + ADP C10H12N5O10P2 + H+ | cytosol | - | - | -
AMP | ADP C10H12N5O10P2 + H2O -> AMP C10H12N5O7P + Phosphate + H+ | cytosol | - | - | -
GMPP | GDP C10H12N5O11P2 + H2O -> GMP C10H12N5O8P + Phosphate + H+ | cytosol | - | - | -
GMPP_1 | GTP C10H12N5O14P3 + H2O -> GDP C10H12N5O11P2 + Phosphate + H+ | cytosol | - | - | -
ATPADP | ATP C10H12N5O13P3 + H2O -> Phosphate + ADP C10H12N5O10P2 | cytosol | - | - | -
DADP | DATP C10H12N5O12P3 + H2O -> Phosphate + DADP C10H12N5O9P2 | cytosol | - | - | -
GDP | GTP C10H12N5O14P3 + H2O -> Phosphate + GDP C10H12N5O11P2 | cytosol | - | - | -
DGDP | DGTP C10H12N5O13P3 + H2O -> Phosphate + DGDP C10H12N5O10P2 | cytosol | - | - | -
IMP_1 | ITP C10H11N4O14P3 + H2O -> IMP C10H11N4O8P + Diphosphate | cytosol | - | - | -
DIMP | DITP(4-) + H2O -> DIMP C10H12N4O7P + Diphosphate | cytosol | - | - | -
XMP | XTP + H2O -> xmp + Diphosphate | cytosol | - | - | -
GMP_1 | GTP C10H12N5O14P3 + H2O -> GMP C10H12N5O8P + Diphosphate | cytosol | - | - | -
DGMP_1 | DGTP C10H12N5O13P3 + H2O -> DGMP C10H12N5O7P + Diphosphate | cytosol | - | - | -